Reaction: (9Z)-heptadecenoyl-CoA + diphosphate + H(+) + AMP = (9Z)-heptadecenoic acid + ATP + CoA
Mass and charge balanced.
Compounds:
- (9Z)-heptadecenoyl-CoA (MNXM1101929; chebi:74308), C38H62N7O17P3S, charge -4, SMILES CCCCCCC/C=C\CCCCCCCC(=O)SCCNC(=O)CCNC(=O)[C@H](O)C(C)(C)COP(=O)([O-])OP(=O)([O-])OC[C@H]1O[C@@H](N2C=NC3=C2N=CN=C3N)[C@H](O)[C@@H]1OP(=O)([O-])[O-]
- diphosphate (MNXM11; chebi:33019), HO7P2, charge -3, SMILES [H]OP(=O)([O-])OP(=O)([O-])[O-]
- H(+) (MNXM1; mnx:PROTON), H, charge 1, SMILES [H+]
- AMP (MNXM728294; chebi:456215), C10H12N5O7P, charge -2, SMILES NC1=NC=NC2=C1N=CN2[C@@H]1O[C@H](COP(=O)([O-])[O-])[C@@H](O)[C@H]1O
- (9Z)-heptadecenoic acid (MNXM153514; chebi:84328), C17H32O2, charge 0, SMILES CCCCCCC/C=C\CCCCCCCC(=O)O
- ATP (MNXM3; chebi:30616), C10H12N5O13P3, charge -4, SMILES NC1=NC=NC2=C1N=CN2[C@@H]1O[C@H](COP(=O)([O-])OP(=O)([O-])OP(=O)([O-])[O-])[C@@H](O)[C@H]1O
- CoA (MNXM727276; chebi:57287), C21H32N7O16P3S, charge -4, SMILES CC(C)(COP(=O)([O-])OP(=O)([O-])OC[C@H]1O[C@@H](N2C=NC3=C2N=CN=C3N)[C@H](O)[C@@H]1OP(=O)([O-])[O-])[C@@H](O)C(=O)NCCC(=O)NCCS

The same reaction in each source database:
- BiGG: AMP C10H12N5O7P + Diphosphate + 9Z-Heptadecenoyl Coenzyme A = ATP C10H12N5O13P3 + Coenzyme A + 9Z-Heptadecenoic Acid
- BiGG: AMP C10H12N5O7P + Diphosphate + 9Z-Heptadecenoyl Coenzyme A = Coenzyme A + ATP C10H12N5O13P3 + 9Z-Heptadecenoic Acid
- VMH: ATP + Coenzyme A + (Z)-9-Heptadecenoic acid => AMP + Diphosphate + 9Z-Heptadecenoyl Coenzyme A

Names: Long-Chain-Fatty-Acid Coenzyme A Ligase

Source identifiers: BiGG HMR_0245, BiGG HMR_2956, VMH HMR_0245, VMH HMR_2956
MetaNetX MNXR158275
